One subsystem of iSF_1195, a genome-scale metabolic model of Shigella flexneri 2a str. 301: 271 reactions and 7 genes (part 1 of 2).

- Meso-2,6-Diaminoheptanedioate [extracellular space] <-> Meso-2,6-Diaminoheptanedioate [periplasm]. Meso-2,6-Diaminoheptanedioate transport via diffusion (extracellular to periplasm), encoded by phoE [SF0289] or ompF [SF0926] or SF1823 or ompC [SF2299]. MetaNetX MNXR94741.
- (R)-Propane-1,2-diol [extracellular space] <-> (R)-Propane-1,2-diol [periplasm]. (R)-Propane-1,2-diol transport via diffusion (extracellular to periplasm), encoded by phoE [SF0289] or ompF [SF0926] or SF1823 or ompC [SF2299]. MetaNetX MNXR94683.
- (S)-Propane-1,2-diol [extracellular space] <-> (S)-Propane-1,2-diol [periplasm]. (S)-Propane-1,2-diol transport via diffusion (extracellular to periplasm), encoded by phoE [SF0289] or ompF [SF0926] or SF1823 or ompC [SF2299]. MetaNetX MNXR94684.
- 2',3'-Cyclic AMP [extracellular space] <-> 2',3'-Cyclic AMP [periplasm]. 23cAMP transport via diffusion (extracellular to periplasm), encoded by phoE [SF0289] or ompF [SF0926] or SF1823 or ompC [SF2299]. MetaNetX MNXR94718.
- 2',3'-Cyclic CMP [extracellular space] <-> 2',3'-Cyclic CMP [periplasm]. 23cCMP transport via diffusion (extracellular to periplasm), encoded by phoE [SF0289] or ompF [SF0926] or SF1823 or ompC [SF2299]. MetaNetX MNXR94720.
- 2',3'-Cyclic GMP [extracellular space] <-> 2',3'-Cyclic GMP [periplasm]. 23cGMP transport via diffusion (extracellular to periplasm), encoded by phoE [SF0289] or ompF [SF0926] or SF1823 or ompC [SF2299]. MetaNetX MNXR94721.
- 2',3'-Cyclic UMP [extracellular space] <-> 2',3'-Cyclic UMP [periplasm]. 23cUMP transport via diffusion (extracellular to periplasm), encoded by phoE [SF0289] or ompF [SF0926] or SF1823 or ompC [SF2299]. MetaNetX MNXR94726.
- 2,3-diaminopropionate [extracellular space] <-> 2,3-diaminopropionate [periplasm]. 2,3-diaminopropionate transport via diffusion, encoded by phoE [SF0289] or ompF [SF0926] or SF1823 or ompC [SF2299]. MetaNetX MNXR94728.
- 3,4-Dihydroxyphenylacetaldehyde [extracellular space] <-> 3,4-Dihydroxyphenylacetaldehyde [periplasm]. Dihydroxyphenylacetaldehyde transport via diffusion (extracellular to periplasm), encoded by phoE [SF0289] or ompF [SF0926] or SF1823 or ompC [SF2299]. MetaNetX MNXR94848.
- 3 AMP [extracellular space] <-> 3 AMP [periplasm]. 3AMP transport via diffusion (extracellular to periplasm), encoded by phoE [SF0289] or ompF [SF0926] or SF1823 or ompC [SF2299]. MetaNetX MNXR94857.
- 3 CMP [extracellular space] <-> 3 CMP [periplasm]. 3CMP transport via diffusion (extracellular to periplasm), encoded by phoE [SF0289] or ompF [SF0926] or SF1823 or ompC [SF2299]. MetaNetX MNXR94861.
- Guanosine 3 phosphate [extracellular space] <-> Guanosine 3 phosphate [periplasm]. 3GMP transport via diffusion (extracellular to periplasm), encoded by ompF [SF0926] or SF1823 or ompC [SF2299] or phoE [SF0289]. MetaNetX MNXR94868.
- L-alanine-D-glutamate-meso-2,6-diaminoheptanedioate [extracellular space] <-> L-alanine-D-glutamate-meso-2,6-diaminoheptanedioate [periplasm]. LalaDgluMdap (tripeptide) transport via diffusion (extracellular to periplasm), encoded by phoE [SF0289] or ompF [SF0926] or SF1823 or ompC [SF2299]. MetaNetX MNXR94971.
- 3 UMP [extracellular space] <-> 3 UMP [periplasm]. 3UMP transport via diffusion (extracellular to periplasm), encoded by phoE [SF0289] or ompF [SF0926] or SF1823 or ompC [SF2299]. MetaNetX MNXR94983.
- 4-Hydroxyphenylacetaldehyde [extracellular space] <-> 4-Hydroxyphenylacetaldehyde [periplasm]. 4-hydroxyphenylacetaldehyde transport via diffusion (extracellular to periplasm), encoded by phoE [SF0289] or ompF [SF0926] or SF1823 or ompC [SF2299]. MetaNetX MNXR95017.
- L-alanine-D-glutamate-meso-2,6-diaminoheptanedioate-D-alanine [extracellular space] <-> L-alanine-D-glutamate-meso-2,6-diaminoheptanedioate-D-alanine [periplasm]. LalaDgluMdapDala (pentapeptide) transport via diffusion (extracellular to periplasm), encoded by phoE [SF0289] or ompF [SF0926] or SF1823 or ompC [SF2299]. MetaNetX MNXR95051.
- 5-Dehydro-D-gluconate [extracellular space] <-> 5-Dehydro-D-gluconate [periplasm]. 5-Dehydro-D-gluconate transport via diffusion (extracellular to periplasm), encoded by phoE [SF0289] or ompF [SF0926] or ompC [SF2299] or SF1823. MetaNetX MNXR95067.
- 5-Methylthio-D-ribose [extracellular space] <-> 5-Methylthio-D-ribose [periplasm]. 5-Methylthio-D-ribose transport via proton diffusion (extracellular to periplasm), encoded by SF1823 or ompF [SF0926] or ompC [SF2299] or phoE [SF0289]. Rhea 34955, 34958; MetaNetX MNXR95091.
- 3-Hydroxypropanoate [extracellular space] <-> 3-Hydroxypropanoate [periplasm]. 3-hydroxypropionate transport via diffusion (extracellular to periplasm), encoded by SF1823 or ompF [SF0926] or ompC [SF2299] or phoE [SF0289]. Rhea 34951, 34953; MetaNetX MNXR94904.
- Acetoacetate [extracellular space] <-> Acetoacetate [periplasm]. Acetoacetate transport via diffusion (extracellular to periplasm), encoded by phoE [SF0289] or ompF [SF0926] or SF1823 or ompC [SF2299]. Rhea 29753, 29752; MetaNetX MNXR95208.
- Acetaldehyde [extracellular space] <-> Acetaldehyde [periplasm]. Acetaldehyde transport via diffusion (extracellular to periplasm), encoded by phoE [SF0289] or ompF [SF0926] or SF1823 or ompC [SF2299]. MetaNetX MNXR95212.
- N-Acetyl-D-galactosamine 1-phosphate [extracellular space] <-> N-Acetyl-D-galactosamine 1-phosphate [periplasm]. N-acetyl-D-galactosamine 1-phosphate transport via diffusion (extracellular to periplasm), encoded by phoE [SF0289] or ompF [SF0926] or SF1823 or ompC [SF2299]. MetaNetX MNXR95234.
- N-Acetyl-D-galactosamine [extracellular space] <-> N-Acetyl-D-galactosamine [periplasm]. N-acetyl-D-galactosamine transport via diffusion (extracellular to periplasm), encoded by phoE [SF0289] or ompF [SF0926] or SF1823 or ompC [SF2299]. MetaNetX MNXR95244.
- 4-Aminobutanoate [extracellular space] <-> 4-Aminobutanoate [periplasm]. 4-aminobutyrate transport via diffusion (extracellular to periplasm), encoded by phoE [SF0289] or ompF [SF0926] or SF1823 or ompC [SF2299]. Rhea 35035, 35036; MetaNetX MNXR94993.
- N-Acetyl-D-glucosamine 1-phosphate [extracellular space] <-> N-Acetyl-D-glucosamine 1-phosphate [periplasm]. N-acetyl-D-glucosamine 1-phosphate transport via diffusion (extracellular to periplasm), encoded by phoE [SF0289] or ompF [SF0926] or SF1823 or ompC [SF2299]. MetaNetX MNXR95246.
- N-Acetyl-D-glucosamine [extracellular space] <-> N-Acetyl-D-glucosamine [periplasm]. N-Acetyl-D-glucosamine transport via diffusion (extracellular to periplasm), encoded by phoE [SF0289] or ompF [SF0926] or SF1823 or ompC [SF2299]. MetaNetX MNXR95252.
- N-Acetyl-D-mannosamine [extracellular space] <-> N-Acetyl-D-mannosamine [periplasm]. N-acetyl-D-mannosamine transport via diffusion (extracellular to periplasm), encoded by phoE [SF0289] or ompF [SF0926] or SF1823 or ompC [SF2299]. MetaNetX MNXR95277.
- Adenine [extracellular space] <-> Adenine [periplasm]. Adenine transport via diffusion (extracellular to periplasm), encoded by phoE [SF0289] or ompF [SF0926] or SF1823 or ompC [SF2299]. MetaNetX MNXR95445.
- N-Acetylmuramate [extracellular space] -> N-Acetylmuramate [periplasm]. N-acetylmuramate transport via diffusion (extracellular to periplasm), encoded by phoE [SF0289] or ompF [SF0926] or SF1823 or ompC [SF2299]. MetaNetX MNXR95279.
- O-Acetyl-L-serine [extracellular space] <-> O-Acetyl-L-serine [periplasm]. O-Acetyl-L-serine transport via diffusion (extracellular to periplasm), encoded by SF1823 or ompC [SF2299] or phoE [SF0289] or ompF [SF0926]. Rhea 29659, 29660; MetaNetX MNXR95416.
- Acetate [extracellular space] <-> Acetate [periplasm]. Acetate transport via diffusion (extracellular to periplasm), encoded by phoE [SF0289] or ompF [SF0926] or SF1823 or ompC [SF2299]. Rhea 27817, 27814; MetaNetX MNXR95431.
- Agmatine [extracellular space] <-> Agmatine [periplasm]. Agmatine transport via diffusion (extracellular to periplasm), encoded by phoE [SF0289] or ompF [SF0926] or SF1823 or ompC [SF2299]. MetaNetX MNXR95556.
- L-Alanine [extracellular space] <-> L-Alanine [periplasm]. L-alanine transport via diffusion (extracellular to periplasm), encoded by phoE [SF0289] or ompF [SF0926] or SF1823 or ompC [SF2299]. MetaNetX MNXR95706.
- Allantoin [extracellular space] <-> Allantoin [periplasm]. Allantoin transport via diffusion (extracellular to periplasm), encoded by phoE [SF0289] or ompF [SF0926] or SF1823 or ompC [SF2299]. MetaNetX MNXR95771.
- D-Allose [extracellular space] <-> D-Allose [periplasm]. Allose transport via diffusion (extracellular to periplasm), encoded by phoE [SF0289] or ompF [SF0926] or SF1823 or ompC [SF2299]. MetaNetX MNXR95776.
- 2-Oxoglutarate [extracellular space] <-> 2-Oxoglutarate [periplasm]. Alpha-ketoglutarate transport via diffusion (extracellular to periplasm), encoded by phoE [SF0289] or ompF [SF0926] or SF1823 or ompC [SF2299]. MetaNetX MNXR95663.
- D-Alanyl-D-alanine [extracellular space] <-> D-Alanyl-D-alanine [periplasm]. D-alanyl-D-alanine (DalaDala) transport via diffusion (extracellular to periplasm), encoded by phoE [SF0289] or ompF [SF0926] or SF1823 or ompC [SF2299]. MetaNetX MNXR95679.
- AMP [extracellular space] <-> AMP [periplasm]. AMP transport via diffusion (extracellular to periplasm), encoded by ompC [SF2299] or ompF [SF0926] or SF1823 or phoE [SF0289]. MetaNetX MNXR95830.
- N-Acetyl-D-glucosamine(anhydrous)N-Acetylmuramic acid [extracellular space] <-> N-Acetyl-D-glucosamine(anhydrous)N-Acetylmuramic acid [periplasm]. GlcNAc-anhMurNAc transport via diffusion (extracellular to periplasm), encoded by phoE [SF0289] or ompF [SF0926] or SF1823 or ompC [SF2299]. MetaNetX MNXR95839.
- Arbutin [extracellular space] -> Arbutin [periplasm]. Arbutin transport via diffusion (extracellular to periplasm), encoded by ompC [SF2299] or SF1823 or phoE [SF0289] or ompF [SF0926]. Rhea 35024, 35025; MetaNetX MNXR95933.
- L-Arabinose [extracellular space] <-> L-Arabinose [periplasm]. L-arabinose transport via diffusion (extracellular to periplasm), encoded by phoE [SF0289] or ompF [SF0926] or SF1823 or ompC [SF2299]. MetaNetX MNXR95913.
- L-Arginine [extracellular space] <-> L-Arginine [periplasm]. L-arginine transport via diffusion (extracellular to periplasm), encoded by phoE [SF0289] or ompF [SF0926] or SF1823 or ompC [SF2299]. Rhea 32145, 32143; MetaNetX MNXR95951.
- L-Ascorbate [extracellular space] <-> L-Ascorbate [periplasm]. L-ascorbate transport via diffusion (extracellular to periplasm), encoded by phoE [SF0289] or ompF [SF0926] or SF1823 or ompC [SF2299]. MetaNetX MNXR138070.
- L-Asparagine [extracellular space] <-> L-Asparagine [periplasm]. L-asparagine transport via diffusion (extracellular to periplasm), encoded by phoE [SF0289] or ompF [SF0926] or SF1823 or ompC [SF2299]. MetaNetX MNXR96069.
- Arsenite [extracellular space] <-> Arsenite [periplasm]. Arsenite transport via diffusion (extracellular to periplasm), encoded by phoE [SF0289] or ompF [SF0926] or SF1823 or ompC [SF2299]. MetaNetX MNXR96073.
- Biotin [extracellular space] <-> Biotin [periplasm]. Biotin transport via diffusion (extracellular to periplasm), encoded by ompC [SF2299] or SF1823 or phoE [SF0289] or ompF [SF0926]. Rhea 28459, 28461; MetaNetX MNXR96333.
- Butanesulfonate [extracellular space] <-> Butanesulfonate [periplasm]. Butanesulfonate transport via diffusion (extracellular to periplasm), encoded by phoE [SF0289] or ompF [SF0926] or SF1823 or ompC [SF2299]. MetaNetX MNXR96351.
- Butyrate (n-C4:0) [extracellular space] <-> Butyrate (n-C4:0) [periplasm]. Butyrate transport via diffusion (extracellular to periplasm), encoded by phoE [SF0289] or ompF [SF0926] or SF1823 or ompC [SF2299]. MetaNetX MNXR96352.
- L-Aspartate [extracellular space] <-> L-Aspartate [periplasm]. L-aspartate transport via diffusion (extracellular to periplasm), encoded by phoE [SF0289] or ompF [SF0926] or SF1823 or ompC [SF2299]. MetaNetX MNXR96107.
- Calcium [extracellular space] <-> Calcium [periplasm]. Calcium (Ca+2) transport via diffusion (extracellular to periplasm) (EC 3.6.3.8), encoded by phoE [SF0289] or ompF [SF0926] or SF1823 or ompC [SF2299]. Rhea 29671, 29674; MetaNetX MNXR96436.
- Beta-Alanine [extracellular space] <-> Beta-Alanine [periplasm]. Beta-alanine transport via diffusion (extracellular to periplasm), encoded by phoE [SF0289] or ompF [SF0926] or SF1823 or ompC [SF2299]. MetaNetX MNXR95682.
- Cadmium [extracellular space] <-> Cadmium [periplasm]. Cadmium (Cd+2) transport via diffusion (extracellular to periplasm), encoded by phoE [SF0289] or ompF [SF0926] or SF1823 or ompC [SF2299]. Rhea 28709, 28708; MetaNetX MNXR96499.
- Cys Gly [extracellular space] <-> Cys Gly [periplasm]. L-Cysteinylglycine transport via diffusion (extracellular to periplasm), encoded by phoE [SF0289] or ompF [SF0926] or SF1823 or ompC [SF2299]. MetaNetX MNXR96658.
- Choline [extracellular space] <-> Choline [periplasm]. Choline transport via diffusion (extracellular to periplasm), encoded by phoE [SF0289] or ompF [SF0926] or SF1823 or ompC [SF2299]. Rhea 32753, 32754; MetaNetX MNXR96693.
- N,N'-diacetylchitobiose [extracellular space] <-> N,N'-diacetylchitobiose [periplasm]. Chitobiose transport via diffusion (extracellular to periplasm), encoded by ompC [SF2299] or ompF [SF0926] or SF1823 or phoE [SF0289]. MetaNetX MNXR138171.
- Chloride [extracellular space] <-> Chloride [periplasm]. Chloride (Cl-1) transport via diffusion (extracellular to periplasm), encoded by phoE [SF0289] or ompF [SF0926] or SF1823 or ompC [SF2299]. Rhea 29823, 29824; MetaNetX MNXR96797.
- CMP [extracellular space] <-> CMP [periplasm]. CMP transport via diffusion (extracellular to periplasm), encoded by phoE [SF0289] or ompF [SF0926] or SF1823 or ompC [SF2299]. MetaNetX MNXR96806.
- Chloramphenicol [extracellular space] <-> Chloramphenicol [periplasm]. Chloramphenicol transport via diffusion (extracellular to periplasm), encoded by SF1823 or ompC [SF2299] or ompF [SF0926] or phoE [SF0289]. Rhea 35288, 35290; MetaNetX MNXR96808.
- CO2 [extracellular space] <-> CO2 [periplasm]. CO2 transport via diffusion (extracellular to periplasm), encoded by phoE [SF0289] or ompF [SF0926] or SF1823 or ompC [SF2299]. MetaNetX MNXR96810.
- Citrate [extracellular space] <-> Citrate [periplasm]. Citrate transport via diffusion (extracellular to periplasm), encoded by phoE [SF0289] or ompF [SF0926] or SF1823 or ompC [SF2299]. Rhea 33184, 33186; MetaNetX MNXR96756.
- Co2+ [extracellular space] <-> Co2+ [periplasm]. Cobalt (Co+2) transport via diffusion (extracellular to periplasm), encoded by phoE [SF0289] or ompF [SF0926] or SF1823 or ompC [SF2299]. Rhea 28579, 28580; MetaNetX MNXR96821.
- Decanoate (n-C10:0) [extracellular space] <-> Decanoate (n-C10:0) [periplasm]. Decanoate transport via diffusion (extracellular to periplasm), encoded by phoE [SF0289] or ompF [SF0926] or SF1823 or ompC [SF2299]. MetaNetX MNXR97181.
- DCMP [extracellular space] <-> DCMP [periplasm]. DCMP transport via diffusion (extracellular to periplasm), encoded by phoE [SF0289] or ompF [SF0926] or SF1823 or ompC [SF2299]. MetaNetX MNXR97186.
- Copper [extracellular space] <-> Copper [periplasm]. Copper (Cu+2) transport via diffusion (extracellular to periplasm), encoded by ompC [SF2299] or phoE [SF0289] or ompF [SF0926] or SF1823. Rhea 28705, 28706; MetaNetX MNXR96951.
- 2-Dehydro-3-deoxy-D-gluconate [extracellular space] <-> 2-Dehydro-3-deoxy-D-gluconate [periplasm]. 2-dehydro-3-deoxy-D-gluconate transport via diffusion (extracellular to periplasm), encoded by ompF [SF0926] or SF1823 or ompC [SF2299] or phoE [SF0289]. MetaNetX MNXR138208.
- DGMP [extracellular space] <-> DGMP [periplasm]. DGMP transport via diffusion (extracellular to periplasm), encoded by phoE [SF0289] or ompF [SF0926] or SF1823 or ompC [SF2299]. MetaNetX MNXR97322.
- Deoxyguanosine [extracellular space] <-> Deoxyguanosine [periplasm]. Deoxyguanosine transport via diffusion (extracellular to periplasm), encoded by phoE [SF0289] or ompF [SF0926] or SF1823 or ompC [SF2299]. MetaNetX MNXR97324.
- Cu+ [extracellular space] <-> Cu+ [periplasm]. Copper (Cu+1) transport via diffusion (extracellular to periplasm), encoded by phoE [SF0289] or ompF [SF0926] or SF1823 or ompC [SF2299]. MetaNetX MNXR96954.
- Dihydroxyacetone [extracellular space] <-> Dihydroxyacetone [periplasm]. Dihydroxyacetone transport via diffusion (extracellular to periplasm), encoded by phoE [SF0289] or ompF [SF0926] or SF1823 or ompC [SF2299]. MetaNetX MNXR97367.
- D-Carnitine [extracellular space] <-> D-Carnitine [periplasm]. D-carnitine transport via diffusion (extracellular to periplasm), encoded by SF1823 or ompC [SF2299] or ompF [SF0926] or phoE [SF0289]. Rhea 35067, 35068; MetaNetX MNXR96904.
- L-Carnitine [extracellular space] <-> L-Carnitine [periplasm]. L-carnitine transport via diffusion (extracellular to periplasm), encoded by phoE [SF0289] or ompF [SF0926] or SF1823 or ompC [SF2299]. Rhea 34962, 34960; MetaNetX MNXR96906.
- Cytosine [extracellular space] <-> Cytosine [periplasm]. Cytosine transport via diffusion (extracellular to periplasm), encoded by phoE [SF0289] or ompF [SF0926] or SF1823 or ompC [SF2299]. MetaNetX MNXR96928.
- Hydrogen cyanide [extracellular space] <-> Hydrogen cyanide [periplasm]. Cyanide transport via diffusion (extracellular to periplasm), encoded by phoE [SF0289] or ompF [SF0926] or SF1823 or ompC [SF2299]. MetaNetX MNXR96957.
- Dimethyl sulfoxide [extracellular space] <-> Dimethyl sulfoxide [periplasm]. Dimethyl sulfoxide transport via diffusion (extracellular to periplasm), encoded by phoE [SF0289] or ompF [SF0926] or SF1823 or ompC [SF2299]. Rhea 29700, 29701; MetaNetX MNXR97533.
- Dimethyl sulfide [extracellular space] <-> Dimethyl sulfide [periplasm]. Dimethyl sulfide transport via diffusion (extracellular to periplasm), encoded by phoE [SF0289] or ompF [SF0926] or SF1823 or ompC [SF2299]. MetaNetX MNXR97534.
- Cyanate [extracellular space] <-> Cyanate [periplasm]. Cyanate transport via diffusion (extracellular to periplasm), encoded by phoE [SF0289] or ompF [SF0926] or SF1823 or ompC [SF2299]. MetaNetX MNXR96963.
- Dopamine [extracellular space] <-> Dopamine [periplasm]. Dopamine transport via diffusion (extracellular to periplasm), encoded by phoE [SF0289] or ompF [SF0926] or SF1823 or ompC [SF2299]. MetaNetX MNXR97758.
- Doxorubicin [extracellular space] <-> Doxorubicin [periplasm]. Doxorubicin transport via diffusion (extracellular to periplasm), encoded by SF1823 or ompC [SF2299] or ompF [SF0926] or phoE [SF0289]. Rhea 35079, 35081; MetaNetX MNXR97760.
- DIMP C10H12N4O7P [extracellular space] <-> DIMP C10H12N4O7P [periplasm]. DIMP transport via diffusion (extracellular to periplasm), encoded by phoE [SF0289] or ompF [SF0926] or SF1823 or ompC [SF2299]. MetaNetX MNXR97463.
- Deoxyinosine [extracellular space] <-> Deoxyinosine [periplasm]. Deoxyinosine transport via diffusion (extracellular to periplasm), encoded by phoE [SF0289] or ompF [SF0926] or SF1823 or ompC [SF2299]. MetaNetX MNXR97466.
- D-Serine [extracellular space] <-> D-Serine [periplasm]. D-serine transport via diffusion (extracellular to periplasm), encoded by phoE [SF0289] or ompF [SF0926] or SF1823 or ompC [SF2299]. Rhea 29457, 29456; MetaNetX MNXR97799.
- DTMP [extracellular space] <-> DTMP [periplasm]. DTMP transport via diffusion (extracellular to periplasm), encoded by phoE [SF0289] or ompF [SF0926] or SF1823 or ompC [SF2299]. MetaNetX MNXR97806.
- DUMP [extracellular space] <-> DUMP [periplasm]. DUMP transport via diffusion (extracellular to periplasm), encoded by phoE [SF0289] or ompF [SF0926] or SF1823 or ompC [SF2299]. MetaNetX MNXR97813.
- D-Cysteine [extracellular space] <-> D-Cysteine [periplasm]. D-cysteine transport via diffusion (extracellular to periplasm), encoded by phoE [SF0289] or ompF [SF0926] or SF1823 or ompC [SF2299]. MetaNetX MNXR96997.
- Ethanolamine [extracellular space] <-> Ethanolamine [periplasm]. Ethanolamine transport via diffusion (extracellular), encoded by phoE [SF0289] or ompF [SF0926] or SF1823 or ompC [SF2299]. Rhea 32750, 32749; MetaNetX MNXR97974.
- Ethanesulfonate [extracellular space] <-> Ethanesulfonate [periplasm]. Ethanesulfonate transport via diffusion (extracellular to periplasm), encoded by phoE [SF0289] or ompF [SF0926] or SF1823 or ompC [SF2299]. MetaNetX MNXR97978.
- Ethanol [extracellular space] <-> Ethanol [periplasm]. Ethanol transport via diffusion (extracellular to periplasm), encoded by phoE [SF0289] or ompF [SF0926] or SF1823 or ompC [SF2299]. Rhea 35269, 35267; MetaNetX MNXR97980.
- D-Fructose 6-phosphate [extracellular space] <-> D-Fructose 6-phosphate [periplasm]. Fructose 6-phosphate transport via diffusion (extracellular to periplasm), encoded by phoE [SF0289] or ompF [SF0926] or SF1823 or ompC [SF2299]. MetaNetX MNXR99076.
- Formaldehyde [extracellular space] <-> Formaldehyde [periplasm]. Formaldehyde transport via diffusion (extracellular to periplasm), encoded by phoE [SF0289] or ompF [SF0926] or SF1823 or ompC [SF2299]. MetaNetX MNXR99238.
- L-Cysteine [extracellular space] <-> L-Cysteine [periplasm]. L-cysteine transport via diffusion (extracellular to periplasm), encoded by phoE [SF0289] or ompF [SF0926] or SF1823 or ompC [SF2299]. Rhea 29655, 29656; MetaNetX MNXR97029.
- Fe2+ [extracellular space] <-> Fe2+ [periplasm]. Iron (II) transport via diffusion (extracellular to periplasm), encoded by phoE [SF0289] or ompF [SF0926] or SF1823 or ompC [SF2299]. Rhea 28488, 28487; MetaNetX MNXR99505.
- Iron (Fe3+) [extracellular space] <-> Iron (Fe3+) [periplasm]. Iron (III) transport via diffusion (extracellular to periplasm), encoded by phoE [SF0289] or ompF [SF0926] or SF1823 or ompC [SF2299]. Rhea 34973, 34972; MetaNetX MNXR99522.
- Cytidine [extracellular space] <-> Cytidine [periplasm]. Cytidine transport via diffusion (extracellular to periplasm), encoded by phoE [SF0289] or ompF [SF0926] or SF1823 or ompC [SF2299]. MetaNetX MNXR97043.
- Formate [extracellular space] <-> Formate [periplasm]. Formate transport via diffusion (extracellular to periplasm), encoded by phoE [SF0289] or ompF [SF0926] or SF1823 or ompC [SF2299]. Rhea 29681, 29680; MetaNetX MNXR99620.
- Fructoselysine [extracellular space] <-> Fructoselysine [periplasm]. Fructoselysine transporter via diffusion (extracellular), encoded by phoE [SF0289] or ompF [SF0926] or SF1823 or ompC [SF2299]. Rhea 28457, 28455; MetaNetX MNXR99657.
- D-Fructuronate [extracellular space] <-> D-Fructuronate [periplasm]. D-fructuronate transport via diffusion (extracellular), encoded by phoE [SF0289] or ompF [SF0926] or SF1823 or ompC [SF2299]. MetaNetX MNXR99659.
- D-Fructose [extracellular space] <-> D-Fructose [periplasm]. D-fructose transport via diffusion (extracellular to periplasm), encoded by phoE [SF0289] or ompF [SF0926] or SF1823 or ompC [SF2299]. MetaNetX MNXR99663.
- L-Fucose [extracellular space] <-> L-Fucose [periplasm]. L-fucose transport via diffusion (extracellular to periplasm), encoded by phoE [SF0289] or ompF [SF0926] or SF1823 or ompC [SF2299]. MetaNetX MNXR99704.
- Sn-Glycero-3-phosphoethanolamine [extracellular space] <-> Sn-Glycero-3-phosphoethanolamine [periplasm]. Glycero-3-phosphoethanolamine transport via diffusion (extracellular to periplasm), encoded by ompF [SF0926] or SF1823 or ompC [SF2299] or phoE [SF0289]. MetaNetX MNXR99884.
- Glycerophosphoglycerol [extracellular space] <-> Glycerophosphoglycerol [periplasm]. Glycerophoglycerol transport via diffusion (extracellular to periplasm), encoded by phoE [SF0289] or ompF [SF0926] or SF1823 or ompC [SF2299]. MetaNetX MNXR99886.
- D-Lactate [extracellular space] <-> D-Lactate [periplasm]. D-lactate transport via diffusion (extracellular to periplasm), encoded by phoE [SF0289] or ompF [SF0926] or SF1823 or ompC [SF2299]. MetaNetX MNXR97840.
- Sn-Glycero-3-phospho-1-inositol [extracellular space] <-> Sn-Glycero-3-phospho-1-inositol [periplasm]. Glycero-3-phospho-1-inositol transport via diffusion (extracellular to periplasm), encoded by phoE [SF0289] or ompF [SF0926] or SF1823 or ompC [SF2299]. Rhea 32918, 32917; MetaNetX MNXR99888.
- Glycerophosphoserine [extracellular space] <-> Glycerophosphoserine [periplasm]. Glycerophosphserine transport via diffusion (extracellular to periplasm), encoded by phoE [SF0289] or ompF [SF0926] or SF1823 or ompC [SF2299]. MetaNetX MNXR99893.
- Fumarate [extracellular space] <-> Fumarate [periplasm]. Fumarate transport via diffusion (extracellular to periplasm), encoded by phoE [SF0289] or ompF [SF0926] or SF1823 or ompC [SF2299]. MetaNetX MNXR99715.
- Fusidic acid [extracellular space] <-> Fusidic acid [periplasm]. Fusidic acid transport via diffusion (extracellular to periplasm), encoded by SF1823 or ompC [SF2299] or ompF [SF0926] or phoE [SF0289]. Rhea 35106, 35105; MetaNetX MNXR99717.
- D-Glucose 1-phosphate [extracellular space] <-> D-Glucose 1-phosphate [periplasm]. D-glucose 1-phosphate transport via diffusion, encoded by phoE [SF0289] or ompF [SF0926] or SF1823 or ompC [SF2299]. MetaNetX MNXR99849.
- D-Glucose 6-phosphate [extracellular space] <-> D-Glucose 6-phosphate [periplasm]. Glucose 6-phosphate transport via diffusion (extracellular to periplasm), encoded by phoE [SF0289] or ompF [SF0926] or SF1823 or ompC [SF2299]. MetaNetX MNXR99915.
- Alpha-D-Galactose 1-phosphate [extracellular space] <-> Alpha-D-Galactose 1-phosphate [periplasm]. D-galactose 1-phosphate transport via diffusion (extracellular to periplasm), encoded by phoE [SF0289] or ompF [SF0926] or SF1823 or ompC [SF2299]. MetaNetX MNXR99923.
- Beta D-Galactose [extracellular space] <-> Beta D-Galactose [periplasm]. Beta D-galactose transport via diffusion (extracellular to periplasm), encoded by phoE [SF0289] or ompF [SF0926] or SF1823 or ompC [SF2299]. MetaNetX MNXR99953.
- Sn-Glycero-3-phosphocholine [extracellular space] <-> Sn-Glycero-3-phosphocholine [periplasm]. Glycero-3-phosphocholine transport via diffusion (extracellular to periplasm), encoded by phoE [SF0289] or ompF [SF0926] or SF1823 or ompC [SF2299]. Rhea 32912, 32911; MetaNetX MNXR99874.
- L-Galactonate [extracellular space] <-> L-Galactonate [periplasm]. L-galactonate transport via diffusion (extracellular to periplasm), encoded by ompC [SF2299] or SF1823 or ompF [SF0926] or phoE [SF0289]. MetaNetX MNXR99959.
- D-Galactonate [extracellular space] <-> D-Galactonate [periplasm]. D-galactonate transport via diffusion (extracellular to periplasm), encoded by phoE [SF0289] or ompF [SF0926] or SF1823 or ompC [SF2299]. MetaNetX MNXR99961.
- D-Galactarate [extracellular space] <-> D-Galactarate [periplasm]. D-galactarte transport via diffusion (extracellular to periplasm), encoded by phoE [SF0289] or ompF [SF0926] or SF1823 or ompC [SF2299]. Rhea 28478, 28480; MetaNetX MNXR99963.
- Galactitol [extracellular space] <-> Galactitol [periplasm]. Galactitol transport via diffusion (extracellular to periplasm), encoded by phoE [SF0289] or ompF [SF0926] or SF1823 or ompC [SF2299]. Rhea 33146, 33144; MetaNetX MNXR100019.
- D-Galacturonate [extracellular space] <-> D-Galacturonate [periplasm]. D-galacturonate transport via diffusion (extracellular to periplasm), encoded by phoE [SF0289] or ompF [SF0926] or SF1823 or ompC [SF2299]. MetaNetX MNXR100021.
- D-Gluconate [extracellular space] <-> D-Gluconate [periplasm]. D-gluconate transport via diffusion (extracellular to periplasm), encoded by phoE [SF0289] or ompF [SF0926] or SF1823 or ompC [SF2299]. MetaNetX MNXR100210.
- D-Galactose [extracellular space] <-> D-Galactose [periplasm]. D-galactose transport via diffusion (extracellular to periplasm), encoded by phoE [SF0289] or ompF [SF0926] or SF1823 or ompC [SF2299]. Rhea 34918, 34917; MetaNetX MNXR100025.
- D-Glucosamine 6-phosphate [extracellular space] <-> D-Glucosamine 6-phosphate [periplasm]. D-glucosamine 6-phosphate transport via diffusion (extracellular to periplasm), encoded by phoE [SF0289] or ompF [SF0926] or SF1823 or ompC [SF2299]. MetaNetX MNXR100031.
- D-Glucosamine [extracellular space] <-> D-Glucosamine [periplasm]. D-glucosamine transport via diffusion (extracellular to periplasm), encoded by phoE [SF0289] or ompF [SF0926] or SF1823 or ompC [SF2299]. MetaNetX MNXR100035.
- D-Glucarate [extracellular space] <-> D-Glucarate [periplasm]. D-glucarate transport via diffusion (extracellular to periplasm), encoded by phoE [SF0289] or ompF [SF0926] or SF1823 or ompC [SF2299]. Rhea 28477, 28476; MetaNetX MNXR100222.
- D-Glucuronate 1-phosphate [extracellular space] <-> D-Glucuronate 1-phosphate [periplasm]. D-glucuronate 1-phosphate transport via diffusion (extracellular to periplasm), encoded by phoE [SF0289] or ompF [SF0926] or SF1823 or ompC [SF2299]. MetaNetX MNXR100231.
- D-Glucuronate [extracellular space] <-> D-Glucuronate [periplasm]. D-glucuronat transport via diffusion (extracellular to periplasm), encoded by phoE [SF0289] or ompF [SF0926] or SF1823 or ompC [SF2299]. MetaNetX MNXR100235.
- Gamma-butyrobetaine [extracellular space] <-> Gamma-butyrobetaine [periplasm]. Gamma-butyrobetaine transport via diffusion (extracellular to periplasm), encoded by phoE [SF0289] or ompF [SF0926] or SF1823 or ompC [SF2299]. Rhea 32838, 32837; MetaNetX MNXR100053.
- D-Glucose [extracellular space] <-> D-Glucose [periplasm]. Glucose transport via diffusion (extracellular to periplasm), encoded by phoE [SF0289] or ompF [SF0926] or SF1823 or ompC [SF2299]. MetaNetX MNXR100188.
- GDP [extracellular space] <-> GDP [periplasm]. GDP transport via diffusion (extracellular to periplasm), encoded by SF1823 or ompC [SF2299] or ompF [SF0926] or phoE [SF0289]. MetaNetX MNXR100096.
- L-Glutamine [extracellular space] <-> L-Glutamine [periplasm]. L-glutamine transport via diffusion (extracellular to periplasm), encoded by phoE [SF0289] or ompF [SF0926] or SF1823 or ompC [SF2299]. MetaNetX MNXR100259.
- Glycolate [extracellular space] <-> Glycolate [periplasm]. Glycolate transport via diffusion (extracellular to periplasm), encoded by phoE [SF0289] or ompF [SF0926] or SF1823 or ompC [SF2299]. Rhea 29448, 29450; MetaNetX MNXR100333.
- Glycerol [extracellular space] <-> Glycerol [periplasm]. Glycerol transport via diffusion (extracellular to periplasm), encoded by phoE [SF0289] or ompF [SF0926] or SF1823 or ompC [SF2299]. Rhea 29676, 29678; MetaNetX MNXR100343.
- L-Glutamate [extracellular space] <-> L-Glutamate [periplasm]. L-glutamate transport via diffusion (extracellular to periplasm), encoded by phoE [SF0289] or ompF [SF0926] or SF1823 or ompC [SF2299]. MetaNetX MNXR100301.
- D-Glyceraldehyde [extracellular space] <-> D-Glyceraldehyde [periplasm]. Glyceraldehyde transport via diffusion (extracellular to periplasm), encoded by phoE [SF0289] or ompF [SF0926] or SF1823 or ompC [SF2299]. MetaNetX MNXR100311.
- Glycine [extracellular space] <-> Glycine [periplasm]. Glycine transport via diffusion (extracellular to periplasm), encoded by phoE [SF0289] or ompF [SF0926] or SF1823 or ompC [SF2299]. MetaNetX MNXR100371.
- Glycine betaine [extracellular space] <-> Glycine betaine [periplasm]. Glycine betaine transport via diffusion (extracellular to periplasm), encoded by phoE [SF0289] or ompF [SF0926] or SF1823 or ompC [SF2299]. Rhea 28945, 28944; MetaNetX MNXR100317.
- Glycerol 2-phosphate [extracellular space] <-> Glycerol 2-phosphate [periplasm]. Glycerol-2-phosphate transport via diffusion (extracellular to periplasm), encoded by ompC [SF2299] or phoE [SF0289] or ompF [SF0926] or SF1823. MetaNetX MNXR100319.
- Glycerol 3-phosphate [extracellular space] <-> Glycerol 3-phosphate [periplasm]. Glycerol-3-phosphate transport via diffusion (extracellular to periplasm), encoded by phoE [SF0289] or ompF [SF0926] or SF1823 or ompC [SF2299]. Rhea 34969, 34967; MetaNetX MNXR100308.

Subsystem: Transport, Outer Membrane Porin